Possible Homo sapiens genes, matched automatically to the figure's text: AKT1, AKT2, AKT3, MAPK3, MAPK1, PIK3CA, PIK3CB, PIK3CD, PIK3CG, PIK3R3, PIK3R4, PIK3R5, PIK3R6, PIK3R1, PIK3R2, LIFR, CD40, ARHGEF7, ASCC1, H3P40, FOS, FOSB, JUN, JUNB, JUND, STAT3, LIF

Caption: Mammary cell involution in response to stretch. Mechanical stretch imposed on mammary alveolar cells by milk stasis secondary to weaning activates the mitogen-activated protein kinase extracellular signal-regulated kinase 1/2 (ERK1/2) and induces expression of the mechanosensitive transcription factor STAT3. Downstream of these molecules, increased expression of the transcription factor c-fos and its association into AP-1 dimers results in the expression of proapoptosis genes. One such gene is leukemia inhibitory factor (LIF), which feedbacks on the cell to promote further activation of STAT3, thereby perpetuating the apoptotic signaling pathway. Moreover, STAT3 activates 2 regulatory subunits of PI3K (p50-α and p55-α), which in turn inhibits AKT phosphorylation. Phosphorylated AKT provides a critical cell survival signal that must be silenced during mammary cell involution. AKT indicates protein kinase; STAT3, signal transducers and activators of transcription 3.
Paper: Mechanical Signaling in Reproductive Tissues. Soledad Jorge, et al. Reprod Sci. 2014 Sep;21(9):1093-1107. PMC4212346, F5
Pathway figure: Mammary cell involution in response to stretch
